Pathway figure: Full-length APP, AB1−40, and AB1−42 on excitatory neurotransmission
Paper: A synapse perspective on the function of the amyloid precursor protein. Pia Kruse, et al. Sci Prog. 2025;108(3). PMC12317227, F3
Text mining of the figure suggests these Homo sapiens genes: VAMP2, SYP, APP, BDNF

Caption: Effects of full-length APP, Aβ1−40, and Aβ1−42 on excitatory neurotransmission. Exogenous Aβ has various effects on excitatory synapses. On the presynaptic site, it can bind to Synaptophysin (Syp) and disrupt the Syp-VAMP2 complex. It leads to a downregulation of glutamatergic neurotransmission (AMPAR- and NMDAR-related), which leads to several downstream effects that result in the reduction of CREB activity and CREB-related transcripts. On the other hand, extrasynaptic receptors such as GluN2B-containing NMDARs can be upregulated and activated through glutamate spillover. This leads to an activation of excitotoxicity-related pathways (not shown). Furthermore, full-length APP can influence mitochondrial function, thereby, for example, impacting Ca2+-homeostasis at synaptic sites. Created in BioRender. Lenz, M. (2025) https://BioRender.com/a75j921. APP: amyloid precursor protein; VAMP2: vesicle-associated membrane protein 2; AMPA: α-amino-3-hydroxy-5-methyl-4-isoxazolepropionic acid; NMDA: N-methyl-D-aspartate; CREB: cAMP response element-binding protein; NMDARs: N-methyl-D-aspartate receptors
